SNAPC5: pathway-derived functional interactions
Reactome functional interaction network. Organism: Homo sapiens.

SNAPC5 acts on [catalysis, same complex, shared input] ELL, ELL2, ELL3, ICE1, ICE2, INTS1, INTS10, INTS11, INTS12, INTS13, INTS14, INTS2, INTS3, INTS4, INTS5, INTS6, INTS7, INTS8, INTS9, NABP1, NABP2, ZC3H8.
SNAPC5 is acted on by [activation] PCF11, SSU72, SUPT4H1, SUPT5H.
SNAPC5 is functionally linked, without direction, to [same complex, shared input] BDP1, BRF2, CCNK, CCNT1, CCNT2, CDK7, CDK9, CRCP, GTF2A1, GTF2A2, GTF2B, GTF2E1, GTF2E2, GTF2F1, GTF2F2, NCBP1, NCBP2, PHAX, POLR1C, POLR1D, POLR2A, POLR2B, POLR2C, POLR2D, POLR2E, POLR2F, POLR2G, POLR2H, POLR2I, POLR2J, POLR2K, POLR2L, POLR3A, POLR3B, POLR3C, POLR3D, POLR3E, POLR3F, POLR3G, POLR3GL, POLR3H, POLR3K, POU2F1, POU2F2, RPAP2, RPRD1A, RPRD1B, RPRD2, SP1, SRRT, TAF11, TAF13, TAF5, TAF6, TAF8, TAF9, TBP, ZNF143.
SNAPC5 is functionally linked, without direction, to [same complex] SNAPC1, SNAPC2, SNAPC3, SNAPC4.